TRRAP: innate immunity interactions
Curated in InnateDB. Organism: Homo sapiens.

EED interacts with TRRAP (physical association). anti bait coimmunoprecipitation, epithelial cell, prostate gland, PMID 24457600; affinity chromatography technology, PMID 24457600
TRRAP physically interacts with DMAP1 (physical interaction). tandem affinity purification, epithelial cell, cervical cancer cell line, PMID 14966270
TRRAP physically interacts with ING3 (physical interaction). anti tag coimmunoprecipitation, embryonic kidney cell line, PMID 14966270
TRRAP physically interacts with KAT5 (physical interaction). tandem affinity purification, epithelial cell, cervical cancer cell line, PMID 14966270